N-arachidonoyl-gamma-amino-butyric acid
Mus musculus, Comparative Toxicogenomics Database, MeSH C483477

Effects on cell and tissue processes:
- [3-(2-hydroxy-4-(1,1-dimethylheptyl)phenyl)-4-(3-hydroxypropyl)cyclohexanol affects arachidonic acid metabolic process] which results in decreased abundance of N-arachidonoyl-gamma-amino-butyric acid, in Corpus Striatum (PMID 30542263)
- [3-(2-hydroxy-4-(1,1-dimethylheptyl)phenyl)-4-(3-hydroxypropyl)cyclohexanol affects arachidonic acid metabolic process] which results in decreased abundance of N-arachidonoyl-gamma-amino-butyric acid, in Hippocampus (PMID 30542263)
- [3-(2-hydroxy-4-(1,1-dimethylheptyl)phenyl)-4-(3-hydroxypropyl)cyclohexanol affects arachidonic acid metabolic process] which results in decreased abundance of N-arachidonoyl-gamma-amino-butyric acid, in Cerebellum (PMID 30542263)
- [3-(2-hydroxy-4-(1,1-dimethylheptyl)phenyl)-4-(3-hydroxypropyl)cyclohexanol affects arachidonic acid metabolic process] which results in decreased abundance of N-arachidonoyl-gamma-amino-butyric acid, in Thalamus (PMID 30542263)
- [3-(2-hydroxy-4-(1,1-dimethylheptyl)phenyl)-4-(3-hydroxypropyl)cyclohexanol affects arachidonic acid metabolic process] which results in decreased abundance of N-arachidonoyl-gamma-amino-butyric acid, in Cerebral Cortex (PMID 30542263)
- [3-(2-hydroxy-4-(1,1-dimethylheptyl)phenyl)-4-(3-hydroxypropyl)cyclohexanol affects arachidonic acid metabolic process] which results in decreased abundance of N-arachidonoyl-gamma-amino-butyric acid, in Hypothalamus (PMID 30542263)
- [3-(2-hydroxy-4-(1,1-dimethylheptyl)phenyl)-4-(3-hydroxypropyl)cyclohexanol affects arachidonic acid metabolic process] which results in decreased abundance of N-arachidonoyl-gamma-amino-butyric acid, in Mesencephalon (PMID 30542263)
- [3-(2-hydroxy-4-(1,1-dimethylheptyl)phenyl)-4-(3-hydroxypropyl)cyclohexanol affects arachidonic acid metabolic process] which results in decreased abundance of N-arachidonoyl-gamma-amino-butyric acid, in Brain Stem (PMID 30542263)
- [Dronabinol affects lipid metabolic process] which results in decreased abundance of N-arachidonoyl-gamma-amino-butyric acid, in Cerebral Cortex (PMID 29408467)
- [Dronabinol affects lipid metabolic process] which results in increased abundance of N-arachidonoyl-gamma-amino-butyric acid, in Cerebellum (PMID 29408467)
- [Dronabinol affects lipid metabolic process] which results in increased abundance of N-arachidonoyl-gamma-amino-butyric acid, in Thalamus (PMID 29408467)
